# flagellar biosynthetic protein FliP (fliP, PA1446)

Organism: Pseudomonas aeruginosa PAO1
Location: Cytoplasmic Membrane
General function: movement of cell or subcellular component, chemotaxis, response to stimulus, protein secretion